enabled by pcf11 Drer
GO-CAM causal activity model. Organism: Danio rerio.
Gene products: pcf11

Activities:
1. activity of pcf11 [mutant phenotype: PMID 30819644]
   is causally upstream of or within regulation of termination of DNA-templated transcription [mutant phenotype: PMID 30819644]
Other statements:
- molecular_function
- pcf11
- regulation of termination of DNA-templated transcription